N3-carboxymethylthymidine
Homo sapiens, Comparative Toxicogenomics Database, MeSH C000597427

Effects on cell and tissue processes:
- N3-carboxymethylthymidine results in increased DNA modification, in HEK293 Cells (PMID 28531304)
- N3-carboxymethylthymidine results in decreased DNA replication, in HEK293 Cells (PMID 28531304)
- N3-carboxymethylthymidine results in decreased translesion synthesis, in HEK293 Cells (PMID 28531304)
- POLH protein affects the reaction [N3-carboxymethylthymidine results in decreased translesion synthesis], in HEK293 Cells (PMID 28531304)
